Data on one enzyme class from the literature (BRENDA) (part 3 of 5)
Reaction: L-kynurenine + 2-oxoglutarate = 4-(2-aminophenyl)-2,4-dioxobutanoate + L-glutamate

Han, Q.; Robinson, H.; Li, J. Crystal structure of human kynurenine aminotransferase II (2008), J. Biol. Chem., 283, 3567-3573.
Organisms: Homo sapiens
Substrates and products: L-kynurenine + 2-oxoglutarate -> kynurenic acid + L-glutamate + H2O
Cofactors: pyridoxal 5'-phosphate (enzyme belongs to the fold-type I pyridoxal 5'-phosphate-dependent enzymes, crystallization data)
Crystal structure: native enzyme, diffraction to 2.16 A resolution, in complex with kynurenine, diffraction to 1.95 A. Enzyme belongs to the fold-type I pyridoxal 5'-phosphate-dependent enzymes and shows a unique folding of its first 65 N-terminal residues
Cloning: expression in Escherichia coli

Bellocchi, D.; Macchiarulo, A.; Carotti, A.; Pellicciari, R. Quantum mechanics/molecular mechanics (QM/MM) modeling of the irreversible transamination of L-kynurenine to kynurenic acid: the round dance of kynurenine aminotransferase II (2009), Biochim. Biophys. Acta, 1794, 1802-1812.
Organisms: Homo sapiens
Substrates and products: L-kynurenine + 2-oxobutyrate -> kynurenic acid + 2-aminobutanoate + H2O
Cofactors: pyridoxal 5'-phosphate
Function: physiological function (KAT-II is the enzymatic isoform that mainly accounts for the synthesis of cerebral kynurenic acid)
Subunits: homodimer (x-ray crystallography)

Han, Q.; Cai, T.; Tagle, D.A.; Robinson, H.; Li, J. Substrate specificity and structure of human aminoadipate aminotransferase/kynurenine aminotransferase II (2008), Biosci. Rep., 28, 205-215.
Organisms: Homo sapiens
Substrates and products: L-kynurenine + 2-oxo-4-methylthiobutyrate -> ?; L-kynurenine + 2-oxoadipate -> ?; L-kynurenine + 2-oxobutyrate -> kynurenic acid + 2-aminobutanoate + H2O; L-kynurenine + 2-oxocaproate -> ?; L-kynurenine + 2-oxoglutarate -> kynurenic acid + L-glutamate + H2O; L-kynurenine + 2-oxovalerate -> ?; L-kynurenine + 3-methyl-2-oxobutanoate -> ?; L-kynurenine + 3-methyl-2-oxopentanoate -> ?; L-kynurenine + 4-methyl-2-oxopentanoate -> ?; L-kynurenine + glyoxylate -> 4-(2-aminophenyl)-2,4-dioxobutanoate + glycine (glyoxylate shows a relatively low affinity for KAT II); L-kynurenine + hydroxyphenylpyruvate -> ?; L-kynurenine + indo-3-pyruvate -> ?; L-kynurenine + mercaptopyruvate -> ?; L-kynurenine + oxaloacetate -> ?; L-kynurenine + phenylpyruvate -> ?; L-kynurenine + pyruvate -> ?; 2-oxoglutarate, 2-oxocaproate, phenylpyruvate, and 2-oxo-4-methylthiobutyrate are highly efficient as amino-group acceptors for KAT II
Cofactors: pyridoxal 5'-phosphate
Inhibitors (-): 3-hydroxykynurenine (less than 35% inhibition at 5 mM); aminoadipate (less than 35% inhibition at 5 mM); L-asparagine (less than 35% inhibition at 5 mM); L-cysteine (less than 35% inhibition at 5 mM); L-glutamate (less than 35% inhibition at 5 mM); L-histidine (less than 35% inhibition at 5 mM); L-lysine (less than 35% inhibition at 5 mM); L-phenylalanine (less than 35% inhibition at 5 mM); not inhibited by glyoxylate
KM: 1.2 mM for 2-oxoglutarate (in 100 mM potassium phosphate buffer (pH 7.4), at 37°C); 1.4 mM for indo-3-pyruvate (in 100 mM potassium phosphate buffer (pH 7.4), at 37°C); 1.5 mM for 2-oxocaproate (in 100 mM potassium phosphate buffer (pH 7.4), at 37°C); 1.5 mM for hydroxyphenylpyruvate (in 100 mM potassium phosphate buffer (pH 7.4), at 37°C); 1.8 mM for phenylpyruvate (in 100 mM potassium phosphate buffer (pH 7.4), at 37°C); 2.4 mM for 2-oxo-4-methylthiobutyrate (in 100 mM potassium phosphate buffer (pH 7.4), at 37°C); 2.8 mM for Mercaptopyruvate (in 100 mM potassium phosphate buffer (pH 7.4), at 37°C); 3.3 mM for 4-methyl-2-oxopentanoate (in 100 mM potassium phosphate buffer (pH 7.4), at 37°C); 3.4 mM for 2-oxovalerate (in 100 mM potassium phosphate buffer (pH 7.4), at 37°C); 4.7 mM for L-kynurenine (in 100 mM potassium phosphate buffer (pH 7.4), at 37°C); 9.7 mM for pyruvate (in 100 mM potassium phosphate buffer (pH 7.4), at 37°C); 12.7 mM for 2-oxobutyrate (in 100 mM potassium phosphate buffer (pH 7.4), at 37°C); 12.9 mM for 3-methyl-2-oxobutanoate (in 100 mM potassium phosphate buffer (pH 7.4), at 37°C); 14.2 mM for 3-methyl-2-oxobutanoate (in 100 mM potassium phosphate buffer (pH 7.4), at 37°C); 16.8 mM for oxaloacetate (in 100 mM potassium phosphate buffer (pH 7.4), at 37°C); 18 mM for glyoxylate (in 100 mM potassium phosphate buffer (pH 7.4), at 37°C); 20.9 mM for 2-oxoadipate (in 100 mM potassium phosphate buffer (pH 7.4), at 37°C)
kcat: 0.065 s-1 for oxaloacetate (in 100 mM potassium phosphate buffer (pH 7.4), at 37°C); 0.36 s-1 for pyruvate (in 100 mM potassium phosphate buffer (pH 7.4), at 37°C); 0.39 s-1 for hydroxyphenylpyruvate (in 100 mM potassium phosphate buffer (pH 7.4), at 37°C); 0.92 s-1 for 3-methyl-2-oxobutanoate (in 100 mM potassium phosphate buffer (pH 7.4), at 37°C); 0.92 s-1 for 3-methyl-2-oxopentanoate (in 100 mM potassium phosphate buffer (pH 7.4), at 37°C); 1.49 s-1 for indo-3-pyruvate (in 100 mM potassium phosphate buffer (pH 7.4), at 37°C); 2.51 s-1 for 4-methyl-2-oxopentanoate (in 100 mM potassium phosphate buffer (pH 7.4), at 37°C); 2.66 s-1 for 2-oxovalerate (in 100 mM potassium phosphate buffer (pH 7.4), at 37°C); 3.49 s-1 for 2-oxobutyrate (in 100 mM potassium phosphate buffer (pH 7.4), at 37°C); 3.59 s-1 for Mercaptopyruvate (in 100 mM potassium phosphate buffer (pH 7.4), at 37°C); 3.64 s-1 for glyoxylate (in 100 mM potassium phosphate buffer (pH 7.4), at 37°C); 4.27 s-1 for 2-oxo-4-methylthiobutyrate (in 100 mM potassium phosphate buffer (pH 7.4), at 37°C); 4.73 s-1 for phenylpyruvate (in 100 mM potassium phosphate buffer (pH 7.4), at 37°C); 4.83 s-1 for 2-oxocaproate (in 100 mM potassium phosphate buffer (pH 7.4), at 37°C); 4.84 s-1 for 2-oxoadipate (in 100 mM potassium phosphate buffer (pH 7.4), at 37°C); 7.67 s-1 for 2-oxoglutarate (in 100 mM potassium phosphate buffer (pH 7.4), at 37°C); 9.76 s-1 for L-kynurenine (in 100 mM potassium phosphate buffer (pH 7.4), at 37°C)
kcat/KM: 0.04 mM-1 s-1 for pyruvate (in 100 mM potassium phosphate buffer (pH 7.4), at 37°C); 0.065 mM-1 s-1 for 3-methyl-2-oxopentanoate (in 100 mM potassium phosphate buffer (pH 7.4), at 37°C); 0.07 mM-1 s-1 for 3-methyl-2-oxobutanoate (in 100 mM potassium phosphate buffer (pH 7.4), at 37°C); 0.09 mM-1 s-1 for oxaloacetate (in 100 mM potassium phosphate buffer (pH 7.4), at 37°C); 0.2 mM-1 s-1 for glyoxylate (in 100 mM potassium phosphate buffer (pH 7.4), at 37°C); 0.23 mM-1 s-1 for 2-oxoadipate (in 100 mM potassium phosphate buffer (pH 7.4), at 37°C); 0.27 mM-1 s-1 for 2-oxobutyrate (in 100 mM potassium phosphate buffer (pH 7.4), at 37°C); 0.27 mM-1 s-1 for hydroxyphenylpyruvate (in 100 mM potassium phosphate buffer (pH 7.4), at 37°C); 0.76 mM-1 s-1 for 4-methyl-2-oxopentanoate (in 100 mM potassium phosphate buffer (pH 7.4), at 37°C); 0.78 mM-1 s-1 for 2-oxovalerate (in 100 mM potassium phosphate buffer (pH 7.4), at 37°C); 1.08 mM-1 s-1 for indo-3-pyruvate (in 100 mM potassium phosphate buffer (pH 7.4), at 37°C); 1.23 mM-1 s-1 for Mercaptopyruvate (in 100 mM potassium phosphate buffer (pH 7.4), at 37°C); 1.75 mM-1 s-1 for 2-oxo-4-methylthiobutyrate (in 100 mM potassium phosphate buffer (pH 7.4), at 37°C); 2.62 mM-1 s-1 for phenylpyruvate (in 100 mM potassium phosphate buffer (pH 7.4), at 37°C); 3.13 mM-1 s-1 for 2-oxocaproate (in 100 mM potassium phosphate buffer (pH 7.4), at 37°C); 3.27 mM-1 s-1 for L-kynurenine (in 100 mM potassium phosphate buffer (pH 7.4), at 37°C); 6.24 mM-1 s-1 for 2-oxoglutarate (in 100 mM potassium phosphate buffer (pH 7.4), at 37°C)
pH range: 7-9
Temperature optimum: 50 °C
Storage: -80°C, isolated KAT II, no noticeable decrease in specific activity
Crystal structure: KAT II complex with 2-oxoglutarate, hanging drop vapor diffusion method
Purification: DEAE-Sepharose column chromatography, hydroxyapatite column chromatography, and gel filtration

Rozsa, E.; Robotka, H.; Nagy, D.; Farkas, T.; Sas, K.; Vecsei, L.; Toldi, J. The pentylenetetrazole-induced activity in the hippocampus can be inhibited by the conversion of L-kynurenine to kynurenic acid: an in vitro study (2008), Brain Res. Bull., 76, 474-479.
Organisms: Rattus norvegicus
Substrates and products: L-kynurenine + 2-oxobutyrate -> kynurenic acid + 2-aminobutanoate + H2O
Inhibitors (-): N-omega-nitro-L-arginine
Source tissue: brain; hippocampus

Han, Q.; Cai, T.; Tagle, D.A.; Li, J. Structure, expression, and function of kynurenine aminotransferases in human and rodent brains (2010), Cell. Mol. Life Sci., 67, 353-368.
Organisms: Homo sapiens, Mus musculus, Rattus norvegicus
Substrates and products: L-kynurenine + 2-oxoglutarate -> kynurenic acid + L-glutamate + H2O [Mus musculus, Homo sapiens, Rattus norvegicus]; KAT I is most active with large neutral/aromatic/sulfur-containing amino acids, including L-glutamine, L-phenylalanine, L-leucine, L-kynurenine, L-tryptophan, L-methionine, L-tyrosine, L-histidine, L-cysteine, aminobutyrate, S-(1,1,2,2-tetrafluoroethyl)-L-cysteine, and S-(1,2-dichlorovinyl)-L-cysteine. The enzyme has detectable activity with Se-methylselenocysteine, 5-S-cysteinyldopamine, 5-S-cysteinyl-DOPA, L-asparagine, glycine, L-alanine, L-arginine, L-serine, and L-lysine. KAT I can use many 2-oxo acids as its amino group acceptors: 2-oxoglutarate, 2-oxocaproic acid, phenylpyruvate, 2-oxo-4-methylthiobutyrate, mercaptopyruvate, indo-3-pyruvate, 2-oxovalerate, 2-oxoleucine, 2-oxobutyrate, p-hydroxyphenylpyruvate, 2-oxoadipate, glyoxylate, oxaloacetate, 2-oxovaline, 2-oxoisoleucine, and pyruvate. All of them demonstrate the capacity to act as amino group acceptors, but 2-oxoglutarate, 2-oxoiosleucine, indol-3-ylpyruvate, 2-oxoadipate, and 2-oxovaline have very low activity. Although the activity of KAT I using oxaloacetate, phenylpyruvate, or pyruvate as an amino group acceptor is detectable, the specific activity with these three 2-oxo acids is so low that they are unlikely to be physiological co-substrates for human KAT I [Mus musculus]; KAT I is most active with large neutral/aromatic/sulfur-containing amino acids, including L-glutamine, L-phenylalanine, L-leucine, L-kynurenine, L-tryptophan, L-methionine, L-tyrosine, L-histidine, L-cysteine, aminobutyrate, S-(1,1,2,2-tetrafluoroethyl)-L-cysteine, and S-(1,2-dichlorovinyl)-L-cysteine. The enzyme has detectable activity with Se-methylselenocysteine, 5-S-cysteinyldopamine, 5-S-cysteinyl-DOPA, L-asparagine, glycine, L-alanine, L-arginine, L-serine, and L-lysine. KAT I can use many 2-oxo acids as its amino group acceptors: 2-oxoglutarate, 2-oxocaproic acid, phenylpyruvate, 2-oxo-4-methylthiobutyrate, mercaptopyruvate, indol-3-ylpyruvate, 2-oxovalerate, 2-oxoleucine, 2-oxobutyrate, p-hydroxyphenylpyruvate, 2-oxoadipate, glyoxylate, oxaloacetate, 2-oxovaline, 2-oxoisoleucine, and pyruvate. All of them demonstrate the capacity to act as amino group acceptors, but 2-oxoglutarate, 2-oxoiosleucine, indo-3-pyruvate, 2-oxoadipate, and 2-oxovaline have very low activity. Although the activity of KAT I using oxaloacetate, phenylpyruvate, or pyruvate as an amino group acceptor is detectable, the specific activity with these three 2-oxo acids is so low that they are unlikely to be physiological co-substrates for human KAT I [Homo sapiens]; KAT I is most active with large neutral/aromatic/sulfur-containing amino acids, including L-glutamine, L-phenylalanine, L-leucine, L-kynurenine, L-tryptophan, L-methionine, L-tyrosine, L-histidine, L-cysteine, aminobutyrate, S-(1,1,2,2-tetrafluoroethyl)-L-cysteine, and S-(1,2-dichlorovinyl)-L-cysteine. The enzyme has detectable activity with Se-methylselenocysteine, 5-S-cysteinyldopamine, 5-S-cysteinyl-DOPA, L-asparagine, glycine, L-alanine, L-arginine, L-serine, and L-lysine. KAT I can use many 2-oxo acids as its amino group acceptors: 2-oxoglutarate, 2-oxocaproic acid, phenylpyruvate, 2-oxo-4-methylthiobutyrate, mercaptopyruvate, indol-3-ylpyruvate, 2-oxovalerate, 2-oxoleucine, 2-oxobutyrate, p-hydroxyphenylpyruvate, 2-oxoadipate, glyoxylate, oxaloacetate, 2-oxovaline, 2-oxoisoleucine, and pyruvate. All of them demonstrate the capacity to act as amino group acceptors, but 2-oxoglutarate, 2-oxoisoleucine, indol-3-ylpyruvate, 2-oxoadipate, and 2-oxovaline have very low activity. Although the activity of KAT I using oxaloacetate, phenylpyruvate, or pyruvate as an amino group acceptor is detectable, the specific activity with these three 2-oxo acids is so low that they are unlikely to be physiological co-substrates for human KAT I [Rattus norvegicus]; KAT II is efficient in catalyzing the transamination of aminoadipate, L-kynurenine, L-methionine, and L-glutamate, and is less efficient in catalyzing L-tyrosine, L-phenylalanine, L-tryptophan, L-leucine, 3-hydroxykynurenine, L-glutamine, L-alanine, and aminobutyrate. KAT II is efficient in catalyzing the transamination of 2-oxoglutarate, 2-oxocaproic acid, phenylpyruvate, and 2-oxo-4-methylthiobutyrate, and less efficient in catalyzing mercaptopyruvate, indol-3-ylpyruvate, 2-oxovalerate, 2-oxoleucine, 2-oxobutyrate, p-hydroxyphenylpyruvate, 2-oxoadipate, glyoxylate, oxaloacetate, 2-oxovaline, 2-oxoisoleucine, and pyruvate (in order of decreasing catalytic efficiency) [Homo sapiens, Rattus norvegicus]
Substrates and products: KAT II is efficient in catalyzing the transamination of aminoadipate, L-kynurenine, L-methionine, and L-glutamate, and is less efficient in catalyzing L-tyrosine, L-phenylalanine, L-tryptophan, L-leucine, 3-hydroxykynurenine, L-glutamine, L-alanine, and aminobutyrate. KAT II is efficient in catalyzing the transamination of 2-oxoglutarate, 2-oxocaproic acid, phenylpyruvate, and alpha-oxo-gamma-methiol-butyric acid, and less efficient in catalyzing mercaptopyruvate, indol-3-ylpyruvate, 2-oxovalerate, 2-oxoleucine, 2-oxobutyrate, p-hydroxyphenylpyruvate, 2-oxoadipate, glyoxylate, oxaloacetate, 2-oxovaline, 2-oxoisoleucine, and pyruvate (in order of decreasing catalytic efficiency) [Mus musculus]; KAT III shows activity towards L-phenylalanine, L-kynurenine, L-tryptophan, 3-hydroxykynurenine, L-tyrosine, and L-histidine, L-methionine and L-cysteine, L-glutamine, L-asparagine, L-serine, L-alanine, aminobutyrate, and L-lysine. Glyoxylate, 2-oxocaproic acid, phenylpyruvate, 2-oxobutyrate, 2-oxo-4-methylthiobutyrate, 2-oxovalerate, indol-3-ylpyruvate, p-hydroxyphenylpyruvate, mercaptopyruvate, and oxaloacetate are good amino group acceptors for KAT III and pyruvate, phenylpyruvate, while 2-oxoglutarate are poor co-substrates for the enzyme [Homo sapiens, Rattus norvegicus]; KAT III shows activity towards L-phenylalanine, L-kynurenine, L-tryptophan, 3-hydroxykynurenine, L-tyrosine, and L-histidine, L-methionine and L-cysteine, L-glutamine, L-asparagine, L-serine, L-alanine, aminobutyrate, and L-lysine. Glyoxylate, 2-oxocaproic acid, phenylpyruvate, 2-oxobutyrate, alpha-oxo-gamma-methiol-butyric acid, 2-oxovalerate, indo-3-pyruvate, p-hydroxyphenylpyruvate, mercaptopyruvate, and oxaloacetate are good amino group acceptors for KAT III and pyruvate, phenylpyruvate, while 2-oxoglutarate are poor co-substrates for the enzyme [Mus musculus]; KAT IV shows high transamination activity towards L-glutamate, L-aspartate, L-phenylalanine, L-tyrosine, and L-cysteine, and detectable activity towards L-tryptophan, 3-hydroxykynurenine, L-methionine, L-kynurenine, and L-asparagine. It can use 2-oxoglutarate, phenylpyruvate, 2-oxo-4-methylthiobutyrate, indol-3-ylpyruvate, hydroxyphenylpyruvate, mercaptopyruvate, 2-oxocaproic acid, oxaloacetate, 2-oxobutyrate, pyruvate, and glyoxylate as amino group acceptors. It also shows detectable activity towards other co-substrates, including 2-oxovalerate, 2-oxoleucine, 2-oxoadipate, 2-oxovaline, and 2-oxoisoleucine [Mus musculus, Homo sapiens, Rattus norvegicus]
Cofactors: pyridoxal 5'-phosphate [Mus musculus, Homo sapiens, Rattus norvegicus]
Inhibitors (-): (S)-4-ethylsulfonylbenzoylalanine (specific inhibitor of KAT II) [Rattus norvegicus]; 3-hydroxykynurenine (5 mM decreases KAT II activity) [Homo sapiens]; 3-indolepropionic acid (specific inhibition of KAT I activity) [Homo sapiens]; aminoadipate (5 mM decreases KAT II activity) [Homo sapiens]; DL-indole-3-lactic acid (specific inhibition of KAT I activity) [Homo sapiens]; L- glutamate (5 mM decreases KAT II activity) [Homo sapiens]; L-asparagine (5 mM decreases KAT II activity) [Homo sapiens]; L-aspartate (specific inhibitor of KAT IV) [Homo sapiens]; L-cysteine (5 mM decreases KAT II activity; inhibition of human KAT I activity at 2 mM) [Homo sapiens]; L-glutamine (inhibition of KAT I activity at 2 mM) [Homo sapiens]; L-histidine (5 mM decreases KAT II activity) [Homo sapiens]; L-lysine (5 mM decreases KAT II activity) [Homo sapiens]; L-methionine (specific inhibitor of KAT III) [Mus musculus]; L-phenylalanine (5 mM decreases KAT II activity; inhibition of KAT I activity at 2 mM) [Homo sapiens]; L-tryptophan (specific inhibition of KAT I activity at 2 mM) [Homo sapiens]; L-tryptophan (KAT I is greatly and specifically inhibited by 5 mM L-tryptophan) [Mus musculus]; methionine (KAT III is greatly inhibited by 5 mM methionine) [Mus musculus]; KAT I is not inhibited by 2 mM methionine [Homo sapiens]; KAT III is not inhibited by 5 mM tryptophan; KAT I is not inhibited by 5 mM L-methionine [Mus musculus]; Tris amine (the commonly used buffer for KAT I assays greatly inhibits KAT I around neutral pH conditions, but shows no inhibition at basic pH condition) [Homo sapiens]; tryptophan (KAT I is greatly inhibited by 2 mM tryptophan) [Homo sapiens]
Localisation: mitochondrion (KAT IV) [Mus musculus, Homo sapiens, Rattus norvegicus]
Source tissue: brain [Mus musculus, Homo sapiens, Rattus norvegicus]; heart [Homo sapiens]; liver [Mus musculus, Homo sapiens, Rattus norvegicus]; placenta [Homo sapiens]
pH optimum: 7 (KAT II) [Homo sapiens]; 7-9 (KAT IV) [Mus musculus]; 7.4-10 (KAT I) [Homo sapiens]; 7.5 (liver KAT I) [Rattus norvegicus]; 8 (KAT IV) [Mus musculus]; 8-9 (heart KAT I) [Homo sapiens]; 9-10 (KAT III) [Mus musculus]; 9.5-10 (optimal pH range of human brain and placenta KAT I) [Homo sapiens]

Fukushima, T.; Sone, Y.; Mitsuhashi, S.; Tomiya, M.; Toyooka, T. Alteration of kynurenic acid concentration in rat plasma following optically pure kynurenine administration: a comparative study between enantiomers (2009), Chirality, 21, 468-472.
Organisms: Rattus norvegicus
Substrates and products: L-kynurenine + 2-oxobutyrate -> kynurenic acid + 2-aminobutanoate + H2O; does not use D-kynurenine as substrate
Source tissue: blood plasma

Rossi, F.; Schwarcz, R.; Rizzi, M. Curiosity to kill the KAT (kynurenine aminotransferase): structural insights into brain kynurenic acid synthesis (2008), Curr. Opin. Struct. Biol., 18, 748-755.
Organisms: Homo sapiens, Rattus norvegicus
Substrates and products: L-kynurenine + 2-oxobutyrate -> kynurenic acid + 2-aminobutanoate + H2O [Homo sapiens, Rattus norvegicus]
Cofactors: pyridoxal 5'-phosphate [Homo sapiens, Rattus norvegicus]
Source tissue: brain [Homo sapiens, Rattus norvegicus]; kidney [Homo sapiens, Rattus norvegicus]; liver [Homo sapiens, Rattus norvegicus]
Variants: E64G (the naturally occurring mutation in rat KAT I results in dramatically impaired kynurenic acid synthesis and in an associated spontaneously hypertensive phenotype) [Rattus norvegicus]

Han, Q.; Robinson, H.; Cai, T.; Tagle, D.A.; Li, J. Structural insight into the inhibition of human kynurenine aminotransferase I/glutamine transaminase K (2009), J. Med. Chem., 52, 2786-2793.
Organisms: Homo sapiens
Substrates and products: L-kynurenine + 2-oxobutyrate -> kynurenic acid + 2-aminobutanoate + H2O; 3-indolepropionic acid and DL-indole-3-lactic acid are no substrates of kynurenine aminotransferase I
Cofactors: pyridoxal 5'-phosphate
Inhibitors (-): 3-indolepropionic acid; DL-indole-3-lactic acid; indole-3-acetic acid; indole-3-pyruvic acid; glycerol is not a functional inhibitor of KAT I; trans-3-indolacrylic acid; Tris; tryptophan
Subunits: homodimer (x-ray crystallography)
Crystal structure: in complex with 3-indolepropionic acid or DL-indole-3-lactic acid, hanging drop vapor diffusion method, using 22% (w/v) PEG 4000, 0.2 M sodium acetate, 0.1 M Tris, pH 8.5

Amori, L.; Guidetti, P.; Pellicciari, R.; Kajii, Y.; Schwarcz, R. On the relationship between the two branches of the kynurenine pathway in the rat brain in vivo (2009), J. Neurochem., 109, 316-325.
Organisms: Rattus norvegicus
Substrates and products: L-kynurenine + 2-oxobutyrate -> kynurenic acid + 2-aminobutanoate + H2O
Cofactors: pyridoxal 5'-phosphate
Inhibitors (-): (S)-9-(4-aminopiperazine-1-yl)-8-fluoro-3-methyl-6-oxo-2,3,5,6-tetrahydro-4H-1-oxa-3a-azaphenalene-5-carboxylic acid (BFF 122, KAT II activity is totally blocked at 0.01 mM, 43% inhibition of KAT II at 0.001 mM, 26% inhibition of KAT I at 1 mM); KAT is not inhibited by UPF 648
Source tissue: brain; liver
Purification: partial purification

Han, Q.; Robinson, H.; Cai, T.; Tagle, D.A.; Li, J. Biochemical and structural properties of mouse kynurenine aminotransferase III (2009), Mol. Cell. Biol., 29, 784-793.
Organisms: Mus musculus
Substrates and products: 2-aminobutyrate + glyoxylate -> ?; 3-hydroxykynurenine + glyoxylate -> ?; L-alanine + glyoxylate -> ?; L-asparagine + glyoxylate -> ? (KAT II has high transamination activity toward L-asparagine); L-cysteine + glyoxylate -> ?; L-glutamine + glyoxylate -> ?; L-histidine + glyoxylate -> ?; L-kynurenine + 2-oxobutyrate -> kynurenic acid + 2-aminobutanoate + H2O; L-kynurenine + 2-oxocaproic acid -> ?; L-kynurenine + 2-oxoglutarate -> ? (poor cosubstrate for KAT III); L-kynurenine + 2-oxoisocaproic acid -> 4-(2-aminophenyl)-2,4-dioxobutanoate + L-leucine; L-kynurenine + 2-oxomethylthiobutyric acid -> ?; L-kynurenine + 2-oxovalerate -> ?; L-kynurenine + glyoxylate -> ?; L-kynurenine + indol-3-ylpyruvate -> ?; L-kynurenine + mercaptopyruvate -> ?; L-kynurenine + oxaloacetate -> ?; L-kynurenine + p-hydroxyphenylpyruvate -> ?; L-kynurenine + phenylpyruvate -> ?; L-kynurenine + phenylpyruvate -> ? (poor cosubstrate for KAT III); L-kynurenine + pyruvate -> ? (poor cosubstrate for KAT III); L-lysine + glyoxylate -> ?; L-methionine + glyoxylate -> ?; L-phenylalanine + glyoxylate -> ?; L-serine + glyoxylate -> ?; L-tryptophan + glyoxylate -> ?; L-tyrosine + glyoxylate -> ?; KAT III does not use L-valine, L-proline, L-threonine, L-leucine, L-isoleucine, L-glutamate, L-aspartate, L-arginine, and aminoadipate as substrates
Cofactors: pyridoxal 5'-phosphate
Inhibitors (-): 3-hydroxykynurenine; L-cysteine; L-glutamine; L-histidine; L-leucine; L-methionine; indol-3ylpyruvate shows no noticeable inhibition of KAT III
KM: 0.4 mM for glyoxylate (in 100 mM boric acid buffer, pH 9.0, at 45°C); 0.4 mM for alpha-oxo-gamma-methiol-butyric acid (in 100 mM boric acid buffer, pH 9.0, at 45°C); 0.5 mM for indo-3-pyruvate (in 100 mM boric acid buffer, pH 9.0, at 45°C); 0.5 mM for 2-oxocaproic acid (in 100 mM boric acid buffer, pH 9.0, at 45°C); 0.6 mM for phenylpyruvate (in 100 mM boric acid buffer, pH 9.0, at 45°C); 0.7 mM for L-cysteine (in 100 mM boric acid buffer, pH 9.0, at 45°C); 0.7 mM for L-glutamine (in 100 mM boric acid buffer, pH 9.0, at 45°C); 0.7 mM for L-histidine (in 100 mM boric acid buffer, pH 9.0, at 45°C); 0.9 mM for L-methionine (in 100 mM boric acid buffer, pH 9.0, at 45°C); 1 mM for 2-oxobutyrate (in 100 mM boric acid buffer, pH 9.0, at 45°C); 1 mM for hydroxyphenylpyruvate (in 100 mM boric acid buffer, pH 9.0, at 45°C); 1.1 mM for L-phenylalanine (in 100 mM boric acid buffer, pH 9.0, at 45°C); 1.2 mM for 2-oxovalerate (in 100 mM boric acid buffer, pH 9.0, at 45°C); 1.4 mM for L-asparagine (in 100 mM boric acid buffer, pH 9.0, at 45°C); 1.5 mM for L-kynurenine (in 100 mM boric acid buffer, pH 9.0, at 45°C); 2.4 mM for Mercaptopyruvate (in 100 mM boric acid buffer, pH 9.0, at 45°C); 2.7 mM for L-tyrosine (in 100 mM boric acid buffer, pH 9.0, at 45°C); 3 mM for L-serine (in 100 mM boric acid buffer, pH 9.0, at 45°C); 4.9 mM for oxaloacetate (in 100 mM boric acid buffer, pH 9.0, at 45°C); 5.3 mM for 2-oxoisocaproic acid (in 100 mM boric acid buffer, pH 9.0, at 45°C); 6.2 mM for L-alanine (in 100 mM boric acid buffer, pH 9.0, at 45°C); 7.1 mM for L-tryptophan (in 100 mM boric acid buffer, pH 9.0, at 45°C); 8.1 mM for 2-oxoglutarate (in 100 mM boric acid buffer, pH 9.0, at 45°C); 10.6 mM for pyruvate (in 100 mM boric acid buffer, pH 9.0, at 45°C)
kcat: 0.37 s-1 for 2-oxoglutarate (in 100 mM boric acid buffer, pH 9.0, at 45°C); 0.74 s-1 for 2-oxoisocaproic acid (in 100 mM boric acid buffer, pH 9.0, at 45°C); 1.02 s-1 for alpha-oxo-gamma-methiol-butyric acid (in 100 mM boric acid buffer, pH 9.0, at 45°C); 1.03 s-1 for L-tyrosine (in 100 mM boric acid buffer, pH 9.0, at 45°C); 1.03 s-1 for indo-3-pyruvate (in 100 mM boric acid buffer, pH 9.0, at 45°C); 1.3 s-1 for L-cysteine (in 100 mM boric acid buffer, pH 9.0, at 45°C); 1.48 s-1 for hydroxyphenylpyruvate (in 100 mM boric acid buffer, pH 9.0, at 45°C); 1.53 s-1 for L-alanine (in 100 mM boric acid buffer, pH 9.0, at 45°C); 1.87 s-1 for pyruvate (in 100 mM boric acid buffer, pH 9.0, at 45°C); 2 s-1 for L-histidine (in 100 mM boric acid buffer, pH 9.0, at 45°C); 2.17 s-1 for L-serine (in 100 mM boric acid buffer, pH 9.0, at 45°C); 2.27 s-1 for L-glutamine (in 100 mM boric acid buffer, pH 9.0, at 45°C); 2.3 s-1 for L-kynurenine (in 100 mM boric acid buffer, pH 9.0, at 45°C); 2.43 s-1 for L-methionine (in 100 mM boric acid buffer, pH 9.0, at 45°C); 2.53 s-1 for phenylpyruvate (in 100 mM boric acid buffer, pH 9.0, at 45°C); 2.59 s-1 for 2-oxocaproic acid (in 100 mM boric acid buffer, pH 9.0, at 45°C); 2.7 s-1 for L-phenylalanine (in 100 mM boric acid buffer, pH 9.0, at 45°C); 2.7 s-1 for 2-oxovalerate (in 100 mM boric acid buffer, pH 9.0, at 45°C); 2.71 s-1 for glyoxylate (in 100 mM boric acid buffer, pH 9.0, at 45°C); 2.93 s-1 for L-asparagine (in 100 mM boric acid buffer, pH 9.0, at 45°C); 2.93 s-1 for 2-oxobutyrate (in 100 mM boric acid buffer, pH 9.0, at 45°C); 3.28 s-1 for Mercaptopyruvate (in 100 mM boric acid buffer, pH 9.0, at 45°C); 3.57 s-1 for L-tryptophan (in 100 mM boric acid buffer, pH 9.0, at 45°C); 3.68 s-1 for oxaloacetate (in 100 mM boric acid buffer, pH 9.0, at 45°C)
kcat/KM: 0.045 mM-1 s-1 for 2-oxoglutarate (in 100 mM boric acid buffer, pH 9.0, at 45°C); 0.14 mM-1 s-1 for 2-oxoisocaproic acid (in 100 mM boric acid buffer, pH 9.0, at 45°C); 0.18 mM-1 s-1 for pyruvate (in 100 mM boric acid buffer, pH 9.0, at 45°C); 0.25 mM-1 s-1 for L-alanine (in 100 mM boric acid buffer, pH 9.0, at 45°C); 0.38 mM-1 s-1 for L-tyrosine (in 100 mM boric acid buffer, pH 9.0, at 45°C); 0.5 mM-1 s-1 for L-tryptophan (in 100 mM boric acid buffer, pH 9.0, at 45°C); 0.72 mM-1 s-1 for L-serine (in 100 mM boric acid buffer, pH 9.0, at 45°C); 0.75 mM-1 s-1 for oxaloacetate (in 100 mM boric acid buffer, pH 9.0, at 45°C); 1.37 mM-1 s-1 for Mercaptopyruvate (in 100 mM boric acid buffer, pH 9.0, at 45°C); 1.48 mM-1 s-1 for hydroxyphenylpyruvate (in 100 mM boric acid buffer, pH 9.0, at 45°C); 1.53 mM-1 s-1 for L-kynurenine (in 100 mM boric acid buffer, pH 9.0, at 45°C); 1.86 mM-1 s-1 for L-cysteine (in 100 mM boric acid buffer, pH 9.0, at 45°C); 2.07 mM-1 s-1 for indo-3-pyruvate (in 100 mM boric acid buffer, pH 9.0, at 45°C); 2.095 mM-1 s-1 for L-asparagine (in 100 mM boric acid buffer, pH 9.0, at 45°C); 2.25 mM-1 s-1 for 2-oxovalerate (in 100 mM boric acid buffer, pH 9.0, at 45°C); 2.45 mM-1 s-1 for L-phenylalanine (in 100 mM boric acid buffer, pH 9.0, at 45°C); 2.54 mM-1 s-1 for alpha-oxo-gamma-methiol-butyric acid (in 100 mM boric acid buffer, pH 9.0, at 45°C); 2.7 mM-1 s-1 for L-methionine (in 100 mM boric acid buffer, pH 9.0, at 45°C); 2.86 mM-1 s-1 for L-histidine (in 100 mM boric acid buffer, pH 9.0, at 45°C); 2.93 mM-1 s-1 for 2-oxobutyrate (in 100 mM boric acid buffer, pH 9.0, at 45°C); 3.24 mM-1 s-1 for L-glutamine (in 100 mM boric acid buffer, pH 9.0, at 45°C); 4.22 mM-1 s-1 for phenylpyruvate (in 100 mM boric acid buffer, pH 9.0, at 45°C); 5.18 mM-1 s-1 for 2-oxocaproic acid (in 100 mM boric acid buffer, pH 9.0, at 45°C); 6.78 mM-1 s-1 for glyoxylate (in 100 mM boric acid buffer, pH 9.0, at 45°C)
Source tissue: brain
pH optimum: 9
pH range: 8-11
Temperature optimum: 50-60 °C
Temperature range: 40-70 °C
Crystal structure: in complex with L-kynurenine and L-glutamine, hanging drop vapor diffusion method, using 21% (w/v) polyethylene glycol 400, 10% glycerol, 150 mM CaCl2, and 100 mM HEPES, pH 7.5
Cloning: expressed in Sf9 insect cells
Purification: DEAE Sepharose column chromatography, hydroxyapatite column chromatography, Mono-Q column chromatography, and gel filtration

Battsetseg, B.; Boldbaatar, D.; Battur, B.; Xuan, X.; Fujisaki, K. Cloning and molecular characterization of tick kynurenine aminotransferase (HlKAT) from Haemaphysalis longicornis (Acari: Ixodidae) (2009), Parasitol. Res., 105, 669-679.
Organisms: Haemaphysalis longicornis
Natural substrates and products: the purified recombinant KAT shows dose-dependent inhibition effect on the growth of equine babesial parasite, Babesia caballi, in in vitro culture
Substrates and products: 3-hydroxykynurenine + pyruvate -> ?; L-kynurenine + 2-oxo-4-methylthiobutyrate -> ?; L-kynurenine + 2-oxobutyrate -> ?; L-kynurenine + pyruvate -> kynurenic acid + L-alanine + H2O; no activity towards L-tryptophan and pyruvic acid
Cofactors: pyridoxal 5'-phosphate (a highly conserved pyridoxal 5'-phosphate binding site (Gly-Ser-Ala-Gly-Lys-Thr-Phe-Ser) is located between Gly-219 and Ser-226)
KM: 0.000217 mM for 2-oxobutyrate (in 200 mM phosphate buffer, pH 7.5, at 37°C); 0.00438 mM for 2-oxo-4-methylthiobutyrate (in 200 mM phosphate buffer, pH 7.5, at 37°C); 0.0175 mM for pyruvate (in 200 mM phosphate buffer, pH 7.5, at 37°C); 0.1116 mM for L-kynurenine (in 200 mM phosphate buffer, pH 7.5, at 37°C); 0.2062 mM for 3-hydroxykynurenine (in 200 mM phosphate buffer, pH 7.5, at 37°C)
kcat: 0.0018 s-1 for 2-oxobutyrate (in 200 mM phosphate buffer, pH 7.5, at 37°C); 0.16 s-1 for 2-oxo-4-methylthiobutyrate (in 200 mM phosphate buffer, pH 7.5, at 37°C); 2.02 s-1 for pyruvate (in 200 mM phosphate buffer, pH 7.5, at 37°C); 55.5 s-1 for L-kynurenine (in 200 mM phosphate buffer, pH 7.5, at 37°C); 65.12 s-1 for 3-hydroxykynurenine (in 200 mM phosphate buffer, pH 7.5, at 37°C)
kcat/KM: 8.2 mM-1 s-1 for 2-oxobutyrate (in 200 mM phosphate buffer, pH7.5, at 37°C); 36.8 mM-1 s-1 for alpha-keto-gamma-methylthiobutyrate (in 200 mM phosphate buffer, pH7.5, at 37°C); 116 mM-1 s-1 for pyruvate (in 200 mM phosphate buffer, pH7.5, at 37°C); 315 mM-1 s-1 for 3-hydroxykynurenine (in 200 mM phosphate buffer, pH7.5, at 37°C); 500 mM-1 s-1 for L-kynurenine (in 200 mM phosphate buffer, pH7.5, at 37°C)
Expression: up-regulated (protein expression levels increase during the blood-feeding course)
Source tissue: embryo; midgut; ovary; salivary gland; synganglion
Molecular weight: 43100 Da (gel filtration); 45000 Da (SDS-PAGE); 46480 Da (calculated from amino acid sequence)
pH optimum: 6-8
pH range: 4-9
Temperature optimum: 30 °C
Temperature range: 16-55 °C
pI: 7.4 (calculated from amino acid sequence)
Thermal stability: 55 °C (the enzymatic activities starts to decrease dramatically when the temperature is above 55°C)
Cloning: expressed as a glutathione S-transferase fusion protein in soluble form Escherichia coli DH5alpha cells
Purification: glutathione-Sepharose column chromatography

Enzyme: EC 2.6.1.7: kynurenine-oxoglutarate transaminase.
Han 2008b, Protein: AADAT (Q8N5Z0) (isoform KAT II)
Bellocchi 2009, Names used: KAT-II (isoform); kynurenine aminotransferase II
Han 2008c, Protein: AADAT (Q8N5Z0)
Han 2008c, Names used: KAT II; kynurenine aminotransferase II
Rozsa 2008, Names used: KAT
Han 2010a, Names used: KAT I (also called GTK or CCBL1) [Mus musculus, Homo sapiens, Rattus norvegicus]; KAT II (also called AADAT) [Mus musculus, Homo sapiens, Rattus norvegicus]; KAT III (also called CCBL2) [Mus musculus, Homo sapiens, Rattus norvegicus]; KAT IV (also called mitochondrial ASAT or GOT2) [Mus musculus, Homo sapiens, Rattus norvegicus]
Fukushima 2009, Names used: KAT I; KAT II
Rossi 2008b, Names used: KAT II (identical with alpha-aminoadipate aminotransferase) [Homo sapiens, Rattus norvegicus]; type II kynurenine aminotransferase [Homo sapiens, Rattus norvegicus]
Han 2009a, Protein: KYAT1 (Q16773)
Han 2009a, Names used: KAT I; kynurenine aminotransferase I
Amori 2009, Names used: KAT I; KAT II; kynurenine aminotransferase I; kynurenine aminotransferase II
Han 2009b, Protein: Kyat3 (Q71RI9)
Han 2009b, Names used: KAT III; kynurenine aminotransferase III
Battsetseg 2009, Protein: HlKAT (B1B6U5)
Battsetseg 2009, Names used: KAT